MNXR167469: reaction in the MetaNetX namespace

Reaction: (9Z)-octadecenoate + (9Z-octadecenoyl)-glycerol = 1,2-di-(9Z-octadecenoyl)-glycerol + H2O
Not balanced or not checked.
Compounds:
- (9Z)-octadecenoate (MNXM1364393; chebi:30823), C18H33O2, charge -1, SMILES CCCCCCCC/C=C\CCCCCCCC(=O)[O-]
- (9Z-octadecenoyl)-glycerol (MNXM62427; chebi:75937), C3H6O3*2, charge 0, SMILES [*]OCC(CO)O[*]
- 1,2-di-(9Z-octadecenoyl)-glycerol (MNXM5401; chebi:52323), C39H72O5, charge 0, SMILES CCCCCCCC/C=C\CCCCCCCC(=O)OCC(CO)OC(=O)CCCCCCC/C=C\CCCCCCCC
- H2O (WATER; mnx:WATER), H2O, charge 0, SMILES [H]O[H]

The same reaction in each source database:
- Rhea 38455: 1,2-di-(9Z-octadecenoyl)-glycerol + H2O = (9Z-octadecenoyl)-glycerol + (9Z)-octadecenoate + H(+)
